DDM (cpd04045) in ModelSEED biochemistry

formula C13H10Cl2, charge 0, mass 236.0; SMILES Clc1ccc(Cc2ccc(Cl)cc2)cc1; InChIKey LQGSWLJZAKVBJH-UHFFFAOYSA-N

Synonyms: Bis(4'-chlorophenyl)methane

KEGG C06641

Formed in:
- H+ + DDA => CO2 + DDM (rxn03677, EC 4.1.1.-)
Consumed in:
- DDM => 4-Chlorophenylacetate (rxn03770)
- CO + DDM => DDA (rxn31472)